TCAF1P1 (Homo sapiens): relations recorded in Comparative Toxicogenomics Database

TCAF1P1 is affected by aristolochic acid A [PMID 33212167]; methylparaben [PMID 31745603].